Regulon: YALI0_C22682g regulon (part 3 of 4)
Species: Yarrowia lipolytica CLIB122
Database: YEASTRACT+
Systematic name: YALI0_C22682g
Targets: 5299 genes: 0 with DNA binding evidence, 5299 with expression evidence, 0 with both
Sign: positive means that the factor raises the gene's expression

YALI0_C16049g, YALI0_C16148g, YALI0_C16181g, YALI0_C16203g, YALI0_C16247g, YALI0_C16346g, YALI0_C16368g, YALI0_C16390g, YALI0_C16412g, YALI0_C16434g, YALI0_C16456g, YALI0_C16478g, YALI0_C16500g, YALI0_C16522g, YALI0_C16566g, YALI0_C16599g, YALI0_C16621g, YALI0_C16643g, YALI0_C16665g, YALI0_C16709g, YALI0_C16731g, YALI0_C16753g, YALI0_C16775g, YALI0_C16797g, YALI0_C16841g,
YALI0_C16863g, YALI0_C16929g, YALI0_C16951g, YALI0_C16973g, YALI0_C16995g, YALI0_C17039g, YALI0_C17061g, YALI0_C17083g, YALI0_C17193g, YALI0_C17237g, YALI0_C17325g, YALI0_C17391g, YALI0_C17545g, YALI0_C17567g, YALI0_C17589g, YALI0_C17853g, YALI0_C17897g, YALI0_C17941g, YALI0_C17963g, YALI0_C18029g, YALI0_C18073g, YALI0_C18095g, YALI0_C18117g, YALI0_C18139g, YALI0_C18161g,
YALI0_C18183g, YALI0_C18205g, YALI0_C18227g, YALI0_C18249g, YALI0_C18263g, YALI0_C18315g, YALI0_C18359g, YALI0_C18381g, YALI0_C18403g, YALI0_C18447g, YALI0_C18481g, YALI0_C18491g, YALI0_C18623g, YALI0_C18645g, YALI0_C18689g, YALI0_C18733g, YALI0_C18777g, YALI0_C18799g, YALI0_C19041g, YALI0_C19063g, YALI0_C19096g, YALI0_C19107g, YALI0_C19129g, YALI0_C19151g, YALI0_C19195g,
YALI0_C19217g, YALI0_C19283g, YALI0_C19305g, YALI0_C19316g, YALI0_C19338g, YALI0_C19360g, YALI0_C19382g, YALI0_C19404g, YALI0_C19448g, YALI0_C19558g, YALI0_C19580g, YALI0_C19602g, YALI0_C19624g, YALI0_C19668g, YALI0_C19682g, YALI0_C19712g, YALI0_C19734g, YALI0_C19778g, YALI0_C19800g, YALI0_C19822g, YALI0_C19866g, YALI0_C19888g, YALI0_C19899g, YALI0_C19965g, YALI0_C19987g,
YALI0_C20060g, YALI0_C20066g, YALI0_C20075g, YALI0_C20119g, YALI0_C20141g, YALI0_C20207g, YALI0_C20251g, YALI0_C20295g, YALI0_C20317g, YALI0_C20339g, YALI0_C20361g, YALI0_C20427g, YALI0_C20471g, YALI0_C20625g, YALI0_C20669g, YALI0_C20757g, YALI0_C20779g, YALI0_C20801g, YALI0_C20823g, YALI0_C20889g, YALI0_C20911g, YALI0_C20955g, YALI0_C21021g, YALI0_C21043g, YALI0_C21065g,
YALI0_C21087g, YALI0_C21109g, YALI0_C21131g, YALI0_C21186g, YALI0_C21296g, YALI0_C21318g, YALI0_C21340g, YALI0_C21362g, YALI0_C21384g, YALI0_C21406g, YALI0_C21428g, YALI0_C21450g, YALI0_C21472g, YALI0_C21494g, YALI0_C21516g, YALI0_C21538g, YALI0_C21560g, YALI0_C21582g, YALI0_C21604g, YALI0_C21648g, YALI0_C21692g, YALI0_C21758g, YALI0_C21780g, YALI0_C21789g, YALI0_C21802g,
YALI0_C21846g, YALI0_C21890g, YALI0_C21956g, YALI0_C22022g, YALI0_C22088g, YALI0_C22121g, YALI0_C22143g, YALI0_C22165g, YALI0_C22187g, YALI0_C22231g, YALI0_C22297g, YALI0_C22341g, YALI0_C22363g, YALI0_C22385g, YALI0_C22394g, YALI0_C22462g, YALI0_C22528g, YALI0_C22550g, YALI0_C22616g, YALI0_C22748g, YALI0_C22770g, YALI0_C22792g, YALI0_C22836g, YALI0_C22858g, YALI0_C22880g,
YALI0_C22946g, YALI0_C22968g, YALI0_C22990g, YALI0_C23034g, YALI0_C23056g, YALI0_C23078g, YALI0_C23100g, YALI0_C23144g, YALI0_C23166g, YALI0_C23210g, YALI0_C23276g, YALI0_C23298g, YALI0_C23320g, YALI0_C23342g, YALI0_C23364g, YALI0_C23386g, YALI0_C23452g, YALI0_C23474g, YALI0_C23496g, YALI0_C23540g, YALI0_C23617g, YALI0_C23639g, YALI0_C23661g, YALI0_C23683g, YALI0_C23705g,
YALI0_C23727g, YALI0_C23749g, YALI0_C23771g, YALI0_C23815g, YALI0_C23837g, YALI0_C23859g, YALI0_C23881g, YALI0_C23903g, YALI0_C23991g, YALI0_C24013g, YALI0_C24035g, YALI0_C24057g, YALI0_C24101g, YALI0_C24123g, YALI0_C24167g, YALI0_C24233g, YALI0_C24255g, YALI0_C24277g, YALI0_C24299g, YALI0_C24321g, YALI0_C24354g, YALI0_C24376g, YALI0_C24398g, YALI0_C24420g, YALI0_D00154g,
YALI0_D00176g, YALI0_D00220g, YALI0_D00253g, YALI0_D00297g, YALI0_D00319g, YALI0_D00363g, YALI0_D00407g, YALI0_D00429g, YALI0_D00473g, YALI0_D00539g, YALI0_D00561g, YALI0_D00605g, YALI0_D00627g, YALI0_D00649g, YALI0_D00671g, YALI0_D00693g, YALI0_D00715g, YALI0_D00737g, YALI0_D00803g, YALI0_D00847g, YALI0_D00891g, YALI0_D00913g, YALI0_D00935g, YALI0_D00957g, YALI0_D01001g,
YALI0_D01045g, YALI0_D01067g, YALI0_D01089g, YALI0_D01111g, YALI0_D01155g, YALI0_D01177g, YALI0_D01199g, YALI0_D01221g, YALI0_D01243g, YALI0_D01265g, YALI0_D01309g, YALI0_D01331g, YALI0_D01353g, YALI0_D01375g, YALI0_D01463g, YALI0_D01485g, YALI0_D01507g, YALI0_D01529g, YALI0_D01573g, YALI0_D01628g, YALI0_D01694g, YALI0_D01738g, YALI0_D01782g, YALI0_D01804g, YALI0_D01980g,
YALI0_D02024g, YALI0_D02046g, YALI0_D02068g, YALI0_D02079g, YALI0_D02101g, YALI0_D02145g, YALI0_D02233g, YALI0_D02255g, YALI0_D02277g, YALI0_D02343g, YALI0_D02365g, YALI0_D02453g, YALI0_D02497g, YALI0_D02519g, YALI0_D02585g, YALI0_D02629g, YALI0_D02673g, YALI0_D02695g, YALI0_D02717g, YALI0_D02739g, YALI0_D02871g, YALI0_D02893g, YALI0_D02937g, YALI0_D02959g, YALI0_D02981g,
YALI0_D02995g, YALI0_D03069g, YALI0_D03091g, YALI0_D03113g, YALI0_D03135g, YALI0_D03179g, YALI0_D03245g, YALI0_D03333g, YALI0_D03355g, YALI0_D03399g, YALI0_D03465g, YALI0_D03480g, YALI0_D03531g, YALI0_D03597g, YALI0_D03619g, YALI0_D03641g, YALI0_D03663g, YALI0_D03696g, YALI0_D03718g, YALI0_D03740g, YALI0_D03784g, YALI0_D03888g, YALI0_D03916g, YALI0_D03949g, YALI0_D03960g,
YALI0_D04004g, YALI0_D04048g, YALI0_D04070g, YALI0_D04092g, YALI0_D04114g, YALI0_D04136g, YALI0_D04158g, YALI0_D04180g, YALI0_D04224g, YALI0_D04246g, YALI0_D04268g, YALI0_D04290g, YALI0_D04312g, YALI0_D04334g, YALI0_D04356g, YALI0_D04378g, YALI0_D04400g, YALI0_D04422g, YALI0_D04444g, YALI0_D04466g, YALI0_D04488g, YALI0_D04510g, YALI0_D04554g, YALI0_D04697g, YALI0_D04741g,
YALI0_D04763g, YALI0_D04785g, YALI0_D04829g, YALI0_D04851g, YALI0_D04873g, YALI0_D04884g, YALI0_D04961g, YALI0_D04983g, YALI0_D05005g, YALI0_D05041g, YALI0_D05049g, YALI0_D05137g, YALI0_D05181g, YALI0_D05247g, YALI0_D05269g, YALI0_D05291g, YALI0_D05335g, YALI0_D05357g, YALI0_D05379g, YALI0_D05467g, YALI0_D05489g, YALI0_D05533g, YALI0_D05547g, YALI0_D05577g, YALI0_D05665g,
YALI0_D05676g, YALI0_D05697g, YALI0_D05753g, YALI0_D05775g, YALI0_D05819g, YALI0_D05841g, YALI0_D05863g, YALI0_D05929g, YALI0_D05973g, YALI0_D05995g, YALI0_D06039g, YALI0_D06061g, YALI0_D06083g, YALI0_D06149g, YALI0_D06171g, YALI0_D06215g, YALI0_D06259g, YALI0_D06303g, YALI0_D06325g, YALI0_D06369g, YALI0_D06391g, YALI0_D06413g, YALI0_D06435g, YALI0_D06457g, YALI0_D06501g,
YALI0_D06523g, YALI0_D06567g, YALI0_D06578g, YALI0_D06589g, YALI0_D06633g, YALI0_D06655g, YALI0_D06688g, YALI0_D06710g, YALI0_D06732g, YALI0_D06754g, YALI0_D06776g, YALI0_D06798g, YALI0_D06842g, YALI0_D06864g, YALI0_D06886g, YALI0_D06908g, YALI0_D06930g, YALI0_D06952g, YALI0_D06974g, YALI0_D07018g, YALI0_D07040g, YALI0_D07084g, YALI0_D07106g, YALI0_D07194g, YALI0_D07216g,
YALI0_D07238g, YALI0_D07260g, YALI0_D07282g, YALI0_D07304g, YALI0_D07348g, YALI0_D07392g, YALI0_D07414g, YALI0_D07436g, YALI0_D07480g, YALI0_D07502g, YALI0_D07524g, YALI0_D07612g, YALI0_D07634g, YALI0_D07656g, YALI0_D07678g, YALI0_D07700g, YALI0_D07722g, YALI0_D07766g, YALI0_D07788g, YALI0_D07810g, YALI0_D07832g, YALI0_D07854g, YALI0_D07876g, YALI0_D07890g, YALI0_D07898g,
YALI0_D07920g, YALI0_D07942g, YALI0_D07986g, YALI0_D08052g, YALI0_D08118g, YALI0_D08140g, YALI0_D08184g, YALI0_D08206g, YALI0_D08250g, YALI0_D08272g, YALI0_D08294g, YALI0_D08316g, YALI0_D08338g, YALI0_D08360g, YALI0_D08448g, YALI0_D08470g, YALI0_D08514g, YALI0_D08536g, YALI0_D08558g, YALI0_D08580g, YALI0_D08624g, YALI0_D08668g, YALI0_D08690g, YALI0_D08712g, YALI0_D08734g,
YALI0_D08756g, YALI0_D08778g, YALI0_D08800g, YALI0_D08822g, YALI0_D08844g, YALI0_D08866g, YALI0_D08888g, YALI0_D08910g, YALI0_D08932g, YALI0_D08954g, YALI0_D09042g, YALI0_D09086g, YALI0_D09119g, YALI0_D09141g, YALI0_D09163g, YALI0_D09229g, YALI0_D09251g, YALI0_D09273g, YALI0_D09317g, YALI0_D09333g, YALI0_D09339g, YALI0_D09361g, YALI0_D09383g, YALI0_D09427g, YALI0_D09449g,
YALI0_D09493g, YALI0_D09603g, YALI0_D09625g, YALI0_D09691g, YALI0_D09713g, YALI0_D09735g, YALI0_D09801g, YALI0_D09867g, YALI0_D09889g, YALI0_D09911g, YALI0_D09933g, YALI0_D09955g, YALI0_D10021g, YALI0_D10043g, YALI0_D10065g, YALI0_D10087g, YALI0_D10104g, YALI0_D10153g, YALI0_D10175g, YALI0_D10234g, YALI0_D10263g, YALI0_D10307g, YALI0_D10329g, YALI0_D10417g, YALI0_D10461g,
YALI0_D10483g, YALI0_D10505g, YALI0_D10549g, YALI0_D10571g, YALI0_D10593g, YALI0_D10615g, YALI0_D10659g, YALI0_D10681g, YALI0_D10725g, YALI0_D10747g, YALI0_D10791g, YALI0_D10813g, YALI0_D10835g, YALI0_D10857g, YALI0_D10879g, YALI0_D10901g, YALI0_D10945g, YALI0_D10989g, YALI0_D11000g, YALI0_D11022g, YALI0_D11088g, YALI0_D11125g, YALI0_D11132g, YALI0_D11176g, YALI0_D11198g,
YALI0_D11242g, YALI0_D11286g, YALI0_D11308g, YALI0_D11330g, YALI0_D11352g, YALI0_D11374g, YALI0_D11396g, YALI0_D11418g, YALI0_D11440g, YALI0_D11462g, YALI0_D11484g, YALI0_D11506g, YALI0_D11528g, YALI0_D11572g, YALI0_D11594g, YALI0_D11616g, YALI0_D11627g, YALI0_D11660g, YALI0_D11682g, YALI0_D11726g, YALI0_D11770g, YALI0_D11792g, YALI0_D11814g, YALI0_D11836g, YALI0_D11858g,
YALI0_D11880g, YALI0_D11924g, YALI0_D11968g, YALI0_D11990g, YALI0_D12012g, YALI0_D12056g, YALI0_D12078g, YALI0_D12100g, YALI0_D12144g, YALI0_D12210g, YALI0_D12232g, YALI0_D12254g, YALI0_D12276g, YALI0_D12320g, YALI0_D12342g, YALI0_D12364g, YALI0_D12386g, YALI0_D12400g, YALI0_D12430g, YALI0_D12452g, YALI0_D12496g, YALI0_D12518g, YALI0_D12540g, YALI0_D12584g, YALI0_D12628g,
YALI0_D12661g, YALI0_D12683g, YALI0_D12705g, YALI0_D12727g, YALI0_D12749g, YALI0_D12771g, YALI0_D12837g, YALI0_D12859g, YALI0_D12925g, YALI0_D12947g, YALI0_D12969g, YALI0_D13024g, YALI0_D13046g, YALI0_D13068g, YALI0_D13104g, YALI0_D13134g, YALI0_D13156g, YALI0_D13178g, YALI0_D13266g, YALI0_D13442g, YALI0_D13464g, YALI0_D13486g, YALI0_D13508g, YALI0_D13530g, YALI0_D13596g,
YALI0_D13618g, YALI0_D13640g, YALI0_D13662g, YALI0_D13684g, YALI0_D13728g, YALI0_D13750g, YALI0_D13772g, YALI0_D13794g, YALI0_D13838g, YALI0_D13860g, YALI0_D13882g, YALI0_D13904g, YALI0_D13948g, YALI0_D14058g, YALI0_D14080g, YALI0_D14102g, YALI0_D14322g, YALI0_D14366g, YALI0_D14388g, YALI0_D14410g, YALI0_D14432g, YALI0_D14454g, YALI0_D14498g, YALI0_D14542g, YALI0_D14564g,
YALI0_D14608g, YALI0_D14652g, YALI0_D14740g, YALI0_D14762g, YALI0_D14784g, YALI0_D14850g, YALI0_D14916g, YALI0_D14982g, YALI0_D15004g, YALI0_D15070g, YALI0_D15092g, YALI0_D15114g, YALI0_D15158g, YALI0_D15304g, YALI0_D15334g, YALI0_D15356g, YALI0_D15400g, YALI0_D15422g, YALI0_D15444g, YALI0_D15466g, YALI0_D15510g, YALI0_D15620g, YALI0_D15664g, YALI0_D15686g, YALI0_D15752g,
YALI0_D15796g, YALI0_D15818g, YALI0_D15928g, YALI0_D16137g, YALI0_D16181g, YALI0_D16203g, YALI0_D16225g, YALI0_D16291g, YALI0_D16313g, YALI0_D16335g, YALI0_D16357g, YALI0_D16423g, YALI0_D16445g, YALI0_D16643g, YALI0_D16687g, YALI0_D16709g, YALI0_D16753g, YALI0_D16797g, YALI0_D16819g, YALI0_D16841g, YALI0_D16885g, YALI0_D16907g, YALI0_D16929g, YALI0_D16940g, YALI0_D16984g,
YALI0_D17028g, YALI0_D17050g, YALI0_D17072g, YALI0_D17086g, YALI0_D17116g, YALI0_D17138g, YALI0_D17160g, YALI0_D17226g, YALI0_D17270g, YALI0_D17292g, YALI0_D17402g, YALI0_D17468g, YALI0_D17490g, YALI0_D17534g, YALI0_D17556g, YALI0_D17578g, YALI0_D17600g, YALI0_D17622g, YALI0_D17666g, YALI0_D17688g, YALI0_D17710g, YALI0_D17754g, YALI0_D17842g, YALI0_D17864g, YALI0_D17886g,
YALI0_D17952g, YALI0_D17988g, YALI0_D18084g, YALI0_D18106g, YALI0_D18128g, YALI0_D18194g, YALI0_D18249g, YALI0_D18315g, YALI0_D18359g, YALI0_D18502g, YALI0_D18546g, YALI0_D18568g, YALI0_D18612g, YALI0_D18656g, YALI0_D18678g, YALI0_D18700g, YALI0_D18744g, YALI0_D18766g, YALI0_D18788g, YALI0_D18810g, YALI0_D18832g, YALI0_D18854g, YALI0_D18898g, YALI0_D18920g, YALI0_D18964g,
YALI0_D18986g, YALI0_D19008g, YALI0_D19030g, YALI0_D19096g, YALI0_D19118g, YALI0_D19140g, YALI0_D19162g, YALI0_D19206g, YALI0_D19228g, YALI0_D19250g, YALI0_D19316g, YALI0_D19338g, YALI0_D19382g, YALI0_D19426g, YALI0_D19448g, YALI0_D19492g, YALI0_D19514g, YALI0_D19536g, YALI0_D19558g, YALI0_D19580g, YALI0_D19602g, YALI0_D19624g, YALI0_D19646g, YALI0_D19734g, YALI0_D19756g,
YALI0_D19778g, YALI0_D19844g, YALI0_D19888g, YALI0_D19910g, YALI0_D19932g, YALI0_D19954g, YALI0_D19976g, YALI0_D19998g, YALI0_D20020g, YALI0_D20042g, YALI0_D20064g, YALI0_D20086g, YALI0_D20152g, YALI0_D20174g, YALI0_D20262g, YALI0_D20306g, YALI0_D20328g, YALI0_D20394g, YALI0_D20416g, YALI0_D20438g, YALI0_D20460g, YALI0_D20482g, YALI0_D20504g, YALI0_D20548g, YALI0_D20592g,
YALI0_D20614g, YALI0_D20636g, YALI0_D20680g, YALI0_D20702g, YALI0_D20724g, YALI0_D20768g, YALI0_D20790g, YALI0_D20834g, YALI0_D20856g, YALI0_D20878g, YALI0_D20966g, YALI0_D21010g, YALI0_D21032g, YALI0_D21076g, YALI0_D21098g, YALI0_D21164g, YALI0_D21186g, YALI0_D21208g, YALI0_D21230g, YALI0_D21318g, YALI0_D21362g, YALI0_D21384g, YALI0_D21450g, YALI0_D21582g, YALI0_D21593g,
YALI0_D21604g, YALI0_D21626g, YALI0_D21670g, YALI0_D21684g, YALI0_D21725g, YALI0_D21747g, YALI0_D21769g, YALI0_D21890g, YALI0_D21912g, YALI0_D21934g, YALI0_D21978g, YALI0_D22022g, YALI0_D22044g, YALI0_D22110g, YALI0_D22132g, YALI0_D22154g, YALI0_D22220g, YALI0_D22264g, YALI0_D22286g, YALI0_D22308g, YALI0_D22330g, YALI0_D22352g, YALI0_D22396g, YALI0_D22418g, YALI0_D22440g,
YALI0_D22462g, YALI0_D22484g, YALI0_D22506g, YALI0_D22520g, YALI0_D22572g, YALI0_D22594g, YALI0_D22638g, YALI0_D22660g, YALI0_D22748g, YALI0_D22770g, YALI0_D22803g, YALI0_D22825g, YALI0_D22847g, YALI0_D22891g, YALI0_D22913g, YALI0_D22935g, YALI0_D22957g, YALI0_D23001g, YALI0_D23045g, YALI0_D23133g, YALI0_D23155g, YALI0_D23177g, YALI0_D23221g, YALI0_D23243g, YALI0_D23265g,
YALI0_D23287g, YALI0_D23309g, YALI0_D23331g, YALI0_D23353g, YALI0_D23375g, YALI0_D23386g, YALI0_D23397g, YALI0_D23419g, YALI0_D23441g, YALI0_D23463g, YALI0_D23551g, YALI0_D23573g, YALI0_D23595g, YALI0_D23617g, YALI0_D23639g, YALI0_D23683g, YALI0_D23705g, YALI0_D23727g, YALI0_D23793g, YALI0_D23815g, YALI0_D23837g, YALI0_D23859g, YALI0_D23881g, YALI0_D23903g, YALI0_D23925g,
YALI0_D23947g, YALI0_D23969g, YALI0_D24035g, YALI0_D24079g, YALI0_D24101g, YALI0_D24123g, YALI0_D24167g, YALI0_D24211g, YALI0_D24233g, YALI0_D24277g, YALI0_D24299g, YALI0_D24365g, YALI0_D24387g, YALI0_D24409g, YALI0_D24431g, YALI0_D24453g, YALI0_D24475g, YALI0_D24497g, YALI0_D24519g, YALI0_D24541g, YALI0_D24563g, YALI0_D24585g, YALI0_D24651g, YALI0_D24728g, YALI0_D24750g,
YALI0_D24830g, YALI0_D24860g, YALI0_D24926g, YALI0_D24970g, YALI0_D24992g, YALI0_D25014g, YALI0_D25058g, YALI0_D25124g, YALI0_D25168g, YALI0_D25190g, YALI0_D25234g, YALI0_D25256g, YALI0_D25322g, YALI0_D25388g, YALI0_D25476g, YALI0_D25498g, YALI0_D25520g, YALI0_D25542g, YALI0_D25564g, YALI0_D25586g, YALI0_D25608g, YALI0_D25630g, YALI0_D25652g, YALI0_D25674g, YALI0_D25718g,
YALI0_D25762g, YALI0_D25828g, YALI0_D25872g, YALI0_D25894g, YALI0_D25916g, YALI0_D25938g, YALI0_D26015g, YALI0_D26103g, YALI0_D26147g, YALI0_D26169g, YALI0_D26191g, YALI0_D26213g, YALI0_D26279g, YALI0_D26301g, YALI0_D26315g, YALI0_D26323g, YALI0_D26345g, YALI0_D26367g, YALI0_D26411g, YALI0_D26433g, YALI0_D26488g, YALI0_D26510g, YALI0_D26532g, YALI0_D26554g, YALI0_D26576g,
YALI0_D26598g, YALI0_D26620g, YALI0_D26664g, YALI0_D26752g, YALI0_D26818g, YALI0_D26840g, YALI0_D26906g, YALI0_D26950g, YALI0_D26972g, YALI0_D26994g, YALI0_D27016g, YALI0_D27038g, YALI0_D27060g, YALI0_D27104g, YALI0_D27126g, YALI0_D27170g, YALI0_D27192g, YALI0_D27236g, YALI0_D27258g, YALI0_D27280g, YALI0_D27302g, YALI0_D27324g, YALI0_D27346g, YALI0_E00110g, YALI0_E00154g,
YALI0_E00176g, YALI0_E00198g, YALI0_E00220g, YALI0_E00242g, YALI0_E00264g, YALI0_E00308g, YALI0_E00396g, YALI0_E00418g, YALI0_E00462g, YALI0_E00528g, YALI0_E00550g, YALI0_E00572g, YALI0_E00638g, YALI0_E00660g, YALI0_E00682g, YALI0_E00704g, YALI0_E00726g, YALI0_E00770g, YALI0_E00814g, YALI0_E00836g, YALI0_E00858g, YALI0_E00880g, YALI0_E00902g, YALI0_E00946g, YALI0_E00990g,
YALI0_E01034g, YALI0_E01056g, YALI0_E01100g, YALI0_E01122g, YALI0_E01144g, YALI0_E01166g, YALI0_E01188g, YALI0_E01210g, YALI0_E01232g, YALI0_E01298g, YALI0_E01320g, YALI0_E01408g, YALI0_E01430g, YALI0_E01452g, YALI0_E01496g, YALI0_E01518g, YALI0_E01540g, YALI0_E01562g, YALI0_E01584g, YALI0_E01628g, YALI0_E01650g, YALI0_E01672g, YALI0_E01738g, YALI0_E01760g, YALI0_E01782g,
YALI0_E01826g, YALI0_E01848g, YALI0_E01892g, YALI0_E01914g, YALI0_E01936g, YALI0_E01958g, YALI0_E01980g, YALI0_E02002g, YALI0_E02046g, YALI0_E02090g, YALI0_E02112g, YALI0_E02134g, YALI0_E02156g, YALI0_E02178g, YALI0_E02200g, YALI0_E02222g, YALI0_E02332g, YALI0_E02343g, YALI0_E02354g, YALI0_E02376g, YALI0_E02398g, YALI0_E02420g, YALI0_E02442g, YALI0_E02530g, YALI0_E02552g,
YALI0_E02574g, YALI0_E02596g, YALI0_E02618g, YALI0_E02640g, YALI0_E02662g, YALI0_E02706g, YALI0_E02728g, YALI0_E02750g, YALI0_E02794g, YALI0_E02816g, YALI0_E02827g, YALI0_E02860g, YALI0_E02882g, YALI0_E03014g, YALI0_E03036g, YALI0_E03058g, YALI0_E03080g, YALI0_E03102g, YALI0_E03124g, YALI0_E03146g, YALI0_E03168g, YALI0_E03212g, YALI0_E03234g, YALI0_E03300g, YALI0_E03322g,
YALI0_E03344g, YALI0_E03366g, YALI0_E03388g, YALI0_E03432g, YALI0_E03476g, YALI0_E03520g, YALI0_E03542g, YALI0_E03564g, YALI0_E03586g, YALI0_E03608g, YALI0_E03696g, YALI0_E03718g, YALI0_E03740g, YALI0_E03762g, YALI0_E03828g, YALI0_E03894g, YALI0_E03916g, YALI0_E03938g, YALI0_E03960g, YALI0_E03982g, YALI0_E04048g, YALI0_E04070g, YALI0_E04092g, YALI0_E04114g, YALI0_E04136g,
YALI0_E04158g, YALI0_E04169g, YALI0_E04202g, YALI0_E04224g, YALI0_E04246g, YALI0_E04268g, YALI0_E04378g, YALI0_E04400g, YALI0_E04422g, YALI0_E04444g, YALI0_E04466g, YALI0_E04488g, YALI0_E04510g, YALI0_E04532g, YALI0_E04576g, YALI0_E04620g, YALI0_E04642g, YALI0_E04675g, YALI0_E04697g, YALI0_E04719g, YALI0_E04741g, YALI0_E04763g, YALI0_E04785g, YALI0_E04807g, YALI0_E04873g,
YALI0_E04939g, YALI0_E04961g, YALI0_E04983g, YALI0_E05027g, YALI0_E05049g, YALI0_E05071g, YALI0_E05115g, YALI0_E05137g, YALI0_E05181g, YALI0_E05203g, YALI0_E05225g, YALI0_E05247g, YALI0_E05269g, YALI0_E05357g, YALI0_E05379g, YALI0_E05401g, YALI0_E05423g, YALI0_E05445g, YALI0_E05467g, YALI0_E05489g, YALI0_E05511g, YALI0_E05533g, YALI0_E05555g, YALI0_E05577g, YALI0_E05621g,
YALI0_E05643g, YALI0_E05665g, YALI0_E05687g, YALI0_E05709g, YALI0_E05731g, YALI0_E05753g, YALI0_E05797g, YALI0_E05819g, YALI0_E05841g, YALI0_E05863g, YALI0_E05907g, YALI0_E05929g, YALI0_E05951g, YALI0_E05995g, YALI0_E06017g, YALI0_E06039g, YALI0_E06083g, YALI0_E06105g, YALI0_E06149g, YALI0_E06171g, YALI0_E06193g, YALI0_E06215g, YALI0_E06237g, YALI0_E06347g, YALI0_E06369g,
YALI0_E06391g, YALI0_E06457g, YALI0_E06479g, YALI0_E06501g, YALI0_E06519g, YALI0_E06545g, YALI0_E06567g, YALI0_E06633g, YALI0_E06655g, YALI0_E06677g, YALI0_E06721g, YALI0_E06831g, YALI0_E06853g, YALI0_E06897g, YALI0_E06919g, YALI0_E06941g, YALI0_E07051g, YALI0_E07095g, YALI0_E07117g, YALI0_E07139g, YALI0_E07271g, YALI0_E07315g, YALI0_E07381g, YALI0_E07425g, YALI0_E07491g,
YALI0_E07513g, YALI0_E07535g, YALI0_E07557g, YALI0_E07579g, YALI0_E07601g, YALI0_E07744g, YALI0_E07766g, YALI0_E07810g, YALI0_E07832g, YALI0_E07898g, YALI0_E07942g, YALI0_E07986g, YALI0_E08030g, YALI0_E08074g, YALI0_E08085g, YALI0_E08096g, YALI0_E08162g, YALI0_E08184g, YALI0_E08250g, YALI0_E08360g, YALI0_E08382g, YALI0_E08387g, YALI0_E08392g, YALI0_E08448g, YALI0_E08470g,
YALI0_E08536g, YALI0_E08558g, YALI0_E08580g, YALI0_E08602g, YALI0_E08756g, YALI0_E08822g, YALI0_E08844g, YALI0_E08866g, YALI0_E08954g, YALI0_E09012g, YALI0_E09020g, YALI0_E09064g, YALI0_E09086g, YALI0_E09108g, YALI0_E09130g, YALI0_E09152g, YALI0_E09174g, YALI0_E09196g, YALI0_E09240g, YALI0_E09262g, YALI0_E09306g, YALI0_E09372g, YALI0_E09405g, YALI0_E09427g, YALI0_E09449g,
YALI0_E09471g, YALI0_E09603g, YALI0_E09647g, YALI0_E09691g, YALI0_E09757g, YALI0_E09801g, YALI0_E09823g, YALI0_E09867g, YALI0_E09955g, YALI0_E09977g, YALI0_E09999g, YALI0_E10043g, YALI0_E10065g, YALI0_E10109g, YALI0_E10131g, YALI0_E10144g, YALI0_E10175g, YALI0_E10219g, YALI0_E10241g, YALI0_E10285g, YALI0_E10307g, YALI0_E10329g, YALI0_E10351g, YALI0_E10395g, YALI0_E10417g,
YALI0_E10439g, YALI0_E10461g, YALI0_E10483g, YALI0_E10505g, YALI0_E10549g, YALI0_E10571g, YALI0_E10593g, YALI0_E10637g, YALI0_E10659g, YALI0_E10681g, YALI0_E10725g, YALI0_E10747g, YALI0_E10769g, YALI0_E10791g, YALI0_E10857g, YALI0_E10879g, YALI0_E10901g, YALI0_E10923g, YALI0_E10989g, YALI0_E11011g, YALI0_E11033g, YALI0_E11099g, YALI0_E11121g, YALI0_E11143g, YALI0_E11165g,
YALI0_E11187g, YALI0_E11319g, YALI0_E11330g, YALI0_E11341g, YALI0_E11355g, YALI0_E11363g, YALI0_E11385g, YALI0_E11429g, YALI0_E11451g, YALI0_E11473g, YALI0_E11495g, YALI0_E11517g, YALI0_E11539g, YALI0_E11583g, YALI0_E11605g, YALI0_E11627g, YALI0_E11671g, YALI0_E11737g, YALI0_E11803g, YALI0_E11825g, YALI0_E11847g, YALI0_E11869g, YALI0_E11891g, YALI0_E11979g, YALI0_E12045g,
YALI0_E12067g, YALI0_E12089g, YALI0_E12111g, YALI0_E12155g, YALI0_E12177g, YALI0_E12221g, YALI0_E12276g, YALI0_E12309g, YALI0_E12331g, YALI0_E12353g, YALI0_E12375g, YALI0_E12419g, YALI0_E12441g, YALI0_E12463g, YALI0_E12485g, YALI0_E12551g, YALI0_E12573g, YALI0_E12595g, YALI0_E12617g, YALI0_E12628g, YALI0_E12639g, YALI0_E12683g, YALI0_E12705g, YALI0_E12859g, YALI0_E12881g,
YALI0_E12947g, YALI0_E12969g, YALI0_E13035g, YALI0_E13079g, YALI0_E13101g, YALI0_E13123g, YALI0_E13167g, YALI0_E13189g, YALI0_E13211g, YALI0_E13233g, YALI0_E13255g, YALI0_E13277g, YALI0_E13299g, YALI0_E13321g, YALI0_E13343g, YALI0_E13420g, YALI0_E13442g, YALI0_E13464g, YALI0_E13486g, YALI0_E13508g, YALI0_E13552g, YALI0_E13574g, YALI0_E13596g, YALI0_E13618g, YALI0_E13640g,
YALI0_E13662g, YALI0_E13684g, YALI0_E13706g, YALI0_E13728g, YALI0_E13750g, YALI0_E13794g, YALI0_E13882g, YALI0_E13904g, YALI0_E13948g, YALI0_E13970g, YALI0_E13992g, YALI0_E14014g, YALI0_E14036g, YALI0_E14058g, YALI0_E14080g, YALI0_E14124g, YALI0_E14168g, YALI0_E14190g, YALI0_E14212g, YALI0_E14322g, YALI0_E14344g, YALI0_E14366g, YALI0_E14443g, YALI0_E14465g, YALI0_E14487g,
YALI0_E14509g, YALI0_E14575g, YALI0_E14597g, YALI0_E14619g, YALI0_E14641g, YALI0_E14663g, YALI0_E14707g, YALI0_E14729g, YALI0_E14751g, YALI0_E14773g, YALI0_E14817g, YALI0_E14839g, YALI0_E14927g, YALI0_E14949g, YALI0_E14993g, YALI0_E15015g, YALI0_E15037g, YALI0_E15081g, YALI0_E15103g, YALI0_E15125g, YALI0_E15136g, YALI0_E15180g, YALI0_E15202g, YALI0_E15224g, YALI0_E15246g,
YALI0_E15268g, YALI0_E15312g, YALI0_E15334g, YALI0_E15356g, YALI0_E15378g, YALI0_E15400g, YALI0_E15466g, YALI0_E15510g, YALI0_E15532g, YALI0_E15598g, YALI0_E15620g, YALI0_E15642g, YALI0_E15664g, YALI0_E15686g, YALI0_E15708g, YALI0_E15730g, YALI0_E15752g, YALI0_E15796g, YALI0_E15818g, YALI0_E15862g, YALI0_E15884g, YALI0_E15906g, YALI0_E16016g, YALI0_E16038g, YALI0_E16060g,
YALI0_E16148g, YALI0_E16214g, YALI0_E16236g, YALI0_E16258g, YALI0_E16280g, YALI0_E16294g, YALI0_E16324g, YALI0_E16346g, YALI0_E16368g, YALI0_E16434g, YALI0_E16500g, YALI0_E16555g, YALI0_E16577g, YALI0_E16599g, YALI0_E16643g, YALI0_E16687g, YALI0_E16709g, YALI0_E16731g, YALI0_E16753g, YALI0_E16775g, YALI0_E16797g, YALI0_E16819g, YALI0_E16929g, YALI0_E16951g, YALI0_E16995g,
YALI0_E17017g, YALI0_E17105g, YALI0_E17149g, YALI0_E17281g, YALI0_E17325g, YALI0_E17369g, YALI0_E17391g, YALI0_E17413g, YALI0_E17479g, YALI0_E17545g, YALI0_E17567g, YALI0_E17633g, YALI0_E17655g, YALI0_E17677g, YALI0_E17699g, YALI0_E17721g, YALI0_E17743g, YALI0_E17765g, YALI0_E17787g, YALI0_E17831g, YALI0_E17875g, YALI0_E17897g, YALI0_E17919g, YALI0_E17941g, YALI0_E17963g,
YALI0_E18051g, YALI0_E18095g, YALI0_E18117g, YALI0_E18139g, YALI0_E18194g, YALI0_E18216g, YALI0_E18238g, YALI0_E18260g, YALI0_E18282g, YALI0_E18304g, YALI0_E18414g, YALI0_E18458g, YALI0_E18480g, YALI0_E18524g, YALI0_E18568g, YALI0_E18590g, YALI0_E18634g, YALI0_E18656g, YALI0_E18678g, YALI0_E18722g, YALI0_E18744g, YALI0_E18766g, YALI0_E18788g, YALI0_E18832g, YALI0_E18854g,
YALI0_E18876g, YALI0_E18898g, YALI0_E18920g, YALI0_E18942g, YALI0_E18986g, YALI0_E19008g, YALI0_E19052g, YALI0_E19074g, YALI0_E19162g, YALI0_E19184g, YALI0_E19206g, YALI0_E19250g, YALI0_E19272g, YALI0_E19294g, YALI0_E19360g, YALI0_E19404g, YALI0_E19448g, YALI0_E19481g, YALI0_E19492g, YALI0_E19514g, YALI0_E19536g, YALI0_E19558g, YALI0_E19635g, YALI0_E19657g, YALI0_E19679g,
YALI0_E19701g, YALI0_E19723g, YALI0_E19745g, YALI0_E19767g, YALI0_E19789g, YALI0_E19921g, YALI0_E19943g, YALI0_E19987g, YALI0_E20009g, YALI0_E20031g, YALI0_E20163g, YALI0_E20185g, YALI0_E20229g, YALI0_E20251g, YALI0_E20361g, YALI0_E20383g, YALI0_E20405g, YALI0_E20427g, YALI0_E20449g, YALI0_E20471g, YALI0_E20493g, YALI0_E20515g, YALI0_E20537g, YALI0_E20581g, YALI0_E20603g,
YALI0_E20625g, YALI0_E20647g, YALI0_E20669g, YALI0_E20691g, YALI0_E20735g, YALI0_E20757g, YALI0_E20801g, YALI0_E20823g, YALI0_E20867g, YALI0_E20933g, YALI0_E20955g, YALI0_E20977g, YALI0_E21021g, YALI0_E21043g, YALI0_E21065g, YALI0_E21087g, YALI0_E21153g, YALI0_E21175g, YALI0_E21197g, YALI0_E21219g, YALI0_E21307g, YALI0_E21373g, YALI0_E21439g, YALI0_E21472g, YALI0_E21505g,
YALI0_E21527g, YALI0_E21549g, YALI0_E21626g, YALI0_E21648g, YALI0_E21692g, YALI0_E21758g, YALI0_E21780g, YALI0_E21802g, YALI0_E21824g, YALI0_E21890g, YALI0_E21912g, YALI0_E21934g, YALI0_E21956g, YALI0_E21978g, YALI0_E22000g, YALI0_E22044g, YALI0_E22088g, YALI0_E22198g, YALI0_E22220g, YALI0_E22242g, YALI0_E22264g, YALI0_E22352g, YALI0_E22374g, YALI0_E22418g, YALI0_E22462g,
YALI0_E22484g, YALI0_E22506g, YALI0_E22627g, YALI0_E22649g, YALI0_E22671g, YALI0_E22715g, YALI0_E22737g, YALI0_E22759g, YALI0_E22781g, YALI0_E22803g, YALI0_E22847g, YALI0_E22880g, YALI0_E22902g, YALI0_E22913g, YALI0_E22979g, YALI0_E23001g, YALI0_E23045g, YALI0_E23067g, YALI0_E23111g, YALI0_E23133g, YALI0_E23192g, YALI0_E23199g, YALI0_E23221g, YALI0_E23243g, YALI0_E23265g,
YALI0_E23287g, YALI0_E23320g, YALI0_E23342g, YALI0_E23364g, YALI0_E23386g, YALI0_E23408g, YALI0_E23430g, YALI0_E23452g, YALI0_E23474g, YALI0_E23518g, YALI0_E23562g, YALI0_E23584g, YALI0_E23606g, YALI0_E23628g, YALI0_E23694g, YALI0_E23760g, YALI0_E23782g, YALI0_E23804g, YALI0_E23925g, YALI0_E23947g, YALI0_E23969g, YALI0_E23991g, YALI0_E24013g, YALI0_E24035g, YALI0_E24057g,
YALI0_E24079g, YALI0_E24101g, YALI0_E24123g, YALI0_E24145g, YALI0_E24189g, YALI0_E24211g, YALI0_E24277g, YALI0_E24343g, YALI0_E24365g, YALI0_E24387g, YALI0_E24409g, YALI0_E24453g, YALI0_E24475g, YALI0_E24497g, YALI0_E24519g, YALI0_E24541g, YALI0_E24563g, YALI0_E24607g, YALI0_E24629g, YALI0_E24673g, YALI0_E24695g, YALI0_E24717g, YALI0_E24761g, YALI0_E24783g, YALI0_E24805g,
YALI0_E24827g, YALI0_E24893g, YALI0_E24937g, YALI0_E24959g, YALI0_E25025g, YALI0_E25069g, YALI0_E25091g, YALI0_E25179g, YALI0_E25201g, YALI0_E25223g, YALI0_E25608g, YALI0_E25630g, YALI0_E25652g, YALI0_E25674g, YALI0_E25718g, YALI0_E25740g, YALI0_E25762g, YALI0_E25806g, YALI0_E25828g, YALI0_E25845g, YALI0_E25850g, YALI0_E25872g, YALI0_E25894g, YALI0_E25916g, YALI0_E25960g,
YALI0_E25982g, YALI0_E26004g, YALI0_E26026g, YALI0_E26048g, YALI0_E26059g, YALI0_E26081g, YALI0_E26125g, YALI0_E26147g, YALI0_E26169g, YALI0_E26235g, YALI0_E26279g, YALI0_E26301g, YALI0_E26323g, YALI0_E26345g, YALI0_E26367g, YALI0_E26389g, YALI0_E26433g, YALI0_E26455g, YALI0_E26521g, YALI0_E26543g, YALI0_E26587g, YALI0_E26609g, YALI0_E26631g, YALI0_E26653g, YALI0_E26686g,
YALI0_E26719g, YALI0_E26785g, YALI0_E26807g, YALI0_E26939g, YALI0_E27005g, YALI0_E27027g, YALI0_E27049g, YALI0_E27071g, YALI0_E27093g, YALI0_E27115g, YALI0_E27137g, YALI0_E27181g, YALI0_E27203g, YALI0_E27225g, YALI0_E27291g, YALI0_E27346g, YALI0_E27368g, YALI0_E27390g, YALI0_E27412g, YALI0_E27533g, YALI0_E27588g, YALI0_E27616g, YALI0_E27654g, YALI0_E27676g, YALI0_E27698g,
YALI0_E27715g, YALI0_E27720g, YALI0_E27764g, YALI0_E27786g, YALI0_E27852g, YALI0_E27918g, YALI0_E27940g, YALI0_E28153g, YALI0_E28182g, YALI0_E28226g, YALI0_E28237g, YALI0_E28270g, YALI0_E28314g, YALI0_E28336g, YALI0_E28371g, YALI0_E28424g, YALI0_E28446g, YALI0_E28490g, YALI0_E28534g, YALI0_E28578g, YALI0_E28600g, YALI0_E28622g, YALI0_E28644g, YALI0_E28721g, YALI0_E28743g,
